Burn wound healing
Homo sapiens pathway, WikiPathways WP5055
Classified as: fibroblast; keratinocyte; immune response pathway; myofibroblast cell; cell-extracellular matrix signaling pathway; endothelial cell

This pathway is part of a systematic review on currently known molecular players in burn wound healing in mammalians.

How the pathway is wired:
- SFRP2 -> SNAI2 (dashed line)
- SNAI2 -> BCL2 (dashed line)
- HOTAIR RNA -| hsa-miR-126 (MIR126); hsa-miR-126 (MIR126) -| HOTAIR RNA
- hsa-miR-126 (MIR126) -| SCEL
- hsa-miR-126 (MIR126) -> MMP9 (dashed line)
- hsa-miR-126 (MIR126) -> COL1A2 (dashed line)
- hsa-miR-126 (MIR126) -> VEGFA (dashed line)
- SCEL -| MMP9
- SCEL -| COL1A2
- SCEL -| VEGFA
- TPT1 -> BCL2 (dashed line)
- TPT1 -| BAX (dashed line)
- TPT1 -| CASP3 (dashed line)
- TPT1 -> hsa-miR-324-5p (dashed line)
- hsa-miR-324-5p -| CDK16 (dashed line)
- TGFB3 -> CNN2 RNA (dashed line)
- TGFB2 -> CNN2 RNA (dashed line)
- EGF stimulates TGFB1
- TGFB1 -> CNN2 RNA (dashed line)
- TGFB1 -> SMAD3 {P} (dashed line)
- TGFB1 -> hsa-miR-181b (dashed line)
- TGFB1 -> INHBA (dashed line)
- TGFB1 -> MIR145 (dashed line)
- TGFB1 -> SERPINH1 (dashed line)
- TGFB1 -| MIR29B1
- TGFB1 -> ACTA1 (dashed line)
- TGFB1 -> COL1A1 (dashed line; PMID 27477081)
- SMAD3 {P} -> FN1 RNA (dashed line)
- SMAD3 {P} -> TAGLN RNA (dashed line)
- SMAD3 {P} -> BRD4 (dashed line)
- SMAD3 {P} -> Col1A1 RNA (dashed line)
- BRD4 -> NOX4 (dashed line)
- Col1A1 RNA is linked to COL1A1
- COL1A1 is linked to COL1A1
- hsa-miR-181b -| PGS2 (DCN)
- INHBA -> AKT1 {P} (dashed line)
- AKT1 {P} -> COL1A1 (dashed line)
- AKT1 {P} -> ACTA1 (dashed line)
- MIR145 -| KLF4 (dashed line)
- KLF4 -| ACTA1 (dashed line)
- SERPINH1 -> COL1A1 (dashed line)
- MIR29B1 -| SERPINH1 (dashed line)
- MIR29B1 -| ACTA1
- MIR29B1 -| COL1A1 (dashed line)
- MIR29B1 -| PECAM1 (dashed line)
- LGLAS1 (LGALS1) -> TGFB1 (dashed line)
- XIST RNA -> COL1A1 (dashed line)
- XIST RNA -| hsa-miR-29a (MIR29A)
- XIST RNA -| hsa-miR-29b-3p
- XIST RNA -> LN28A (LIN28A) (dashed line)
- XIST RNA -> ACTA1 (dashed line)
- hsa-miR-29a (MIR29A) -| MMP7 (dashed line)
- hsa-miR-29a (MIR29A) -| COL1A2 (dashed line)
- hsa-miR-29a (MIR29A) -| VEGFA (dashed line)
- hsa-miR-29a (MIR29A) -| JAG2 (dashed line)
- hsa-miR-29a (MIR29A) -| NOTCH2 (dashed line)
- hsa-miR-29a (MIR29A) -| LN28A (LIN28A)
- hsa-miR-29a (MIR29A) -| HCP5 RNA
- hsa-miR-29a (MIR29A) -| MIAT RNA
- hsa-miR-29a (MIR29A) -| GAS5 RNA
- hsa-miR-29a (MIR29A) -| LINC00338 (SNHG20) RNA
- LN28A (LIN28A) -> COL1A1 (dashed line)
- LN28A (LIN28A) -> ACTA1 (dashed line)
- hsa-miR-29b-3p -| COL1A1
- hsa-miR-29b-3p -| ACTA1
- FST -| INHBA (dashed line)
- TNF -> NFKB1 (dashed line)
- NFKB1 -> MIR29B1 (dashed line)
- IL1B -> NFKB1 (dashed line)
- IFNB1 -| KDR RNA (dashed line)
- IFNA2 -| ACTA1 (dashed line)
- IFNA2 -| KDR RNA (dashed line)
- IFNA2 -| CXCL12 (dashed line)
- IFNA2 -| CXCR4 (dashed line)
- LPS -> CXCL12 (dashed line; PMID 22092795)
- LPS binds TLR4
- TLR4 -> MYD88 (dashed line)
- TLR4 -> PGE2 (dashed line)
- MYD88 -> CCL2 (dashed line)
- MYD88 -> IL8 (CXCL8) (dashed line)
- MYD88 -> IL6 (dashed line)
- HULC (LOC100506207) RNA -| COL1A1 (dashed line)
- HULC (LOC100506207) RNA -| ACTA1 (dashed line)
- HULC (LOC100506207) RNA -> MMP1 (dashed line)
- HULC (LOC100506207) RNA -| MIR663B (dashed line)
- HULC (LOC100506207) RNA -| TIMP1 (dashed line)
- MIR663B -> TLR4 (dashed line)

Also drawn, without a connecting line: Up- & down- regulated genes (FBN1, TNC, ELN); Sequencing data (hsa-miR-4485-3p (MIR4485), TPM3 (CD248) RNA, VIM RNA, PFN1 RNA, SPARC RNA); Upregulated genes (ICAM1, CXCR2, TAGL (TAGLN), IL1A RNA, TNFAIP3 RNA, NFKBIZ RNA, NFKBIA RNA, ADAM12 RNA, FOXE1, CD248 RNA, FILA (FLG), K2C6A (KRT6A), MMP28, MMP1 RNA, MMP3 RNA, TIMP1 RNA, TIMP2 RNA, MMP2, TLR1 RNA, TLR2 RNA, TLR3 RNA, TLR5 RNA, TLR6 RNA, TLR7 RNA, TLR8 RNA, TLR9 RNA, NOD1 RNA, NOD2 RNA, LY96 RNA, S10A6 (S100A6), S10A9 (S100A9), S10AB (S100A11), SLUR1 (SLURP1), ACh, HMGB1, CASP3, SFRP2, SNAI2, PECAM1, SERPINH1, bsmA, F13A1, FGFR1, FGFR2, FGFR3, FGFR4, CD3E, IL15, Col1a1b RNA, HGF, CXCR4, Cspg4, PDGFRb, Krt222, TP53, Activin, Sulfate, HEXD, AMBP); Downregulated genes (PGS2 (DCN), GROA (CXCL1), CXCL14 RNA, ACHA7 (CHRNA7), ACES (ACHE), MIR29B1, MMP13 RNA)

Members (124): DCN, EGF, CXCL1, MIR4485, CXCL14, CD248, VIM, PFN1, SPARC, TLR4, CXCL8, IL6, CCL2, MYD88, hsa-miR-181b, CHRNA7, ACHE, MIR29A, GAS5, HCP5, MIAT, SNHG20, LIN28A, hsa-miR-29b-3p, XIST, MIR126, SCEL, VEGFA, COL1A2, MMP9, HOTAIR, TGFB2, CNN2, TGFB3, FST, COL1A1, INHBA, AKT1, CXCR4, CXCL12, SMAD3, BRD4, FN1, NOX4, TAGLN, IFNA2, KLF4, MIR145, BCL2, SFRP2, SNAI2, IFNB1, KDR, PECAM1, ACTA1, SERPINH1, NFKB1, TGFB1, IL1B, MIR29B1, TNF, MMP13, FBN1, TNC, ELN, ICAM1, CXCR2, IL1A, TNFAIP3, NFKBIZ, NFKBIA, ADAM12, FOXE1, FLG, KRT6A, MMP28, MMP1, MMP3, TIMP1, TIMP2, MMP2, TLR1, TLR2, TLR3, TLR5, TLR6, TLR7, TLR8, TLR9, NOD1, NOD2, LY96, S100A6, S100A9, S100A11, SLURP1, HMGB1, CASP3, bsmA, F13A1, FGFR1, FGFR2, FGFR3, FGFR4, CD3E, IL15, Col1a1b, HGF, Cspg4, PDGFRB, KRT222, TP53, HEXD, AMBP, Notch2, Mmp7, Jag2, LGALS1, LOC100506207, MIR663B, TPT1, BAX, CDK16, hsa-miR-324-5p

Compounds: LPS, PGE2, ACh, Sulfate

Notes on components:
- PGS2 (DCN): delayed expression
- INHBA: = Activin A = EDF
- Activin: Fibroblasts, Histiocytes, Endothelial cells, Lymphocytes
Literature for components:
- LPS: PMID 20945369, 22092795
- PGE2: PMID 20945369
- PGS2 (DCN): PMID 25837671
- EGF: PMID 11573241
- GROA (CXCL1): PMID 7485389
- hsa-miR-4485-3p (MIR4485): PMID 32104287
- CXCL14 RNA: PMID 32102389
- TPM3 (CD248) RNA: PMID 15625461
- VIM RNA: PMID 15625461
- PFN1 RNA: PMID 15625461
- SPARC RNA: PMID 15625461
- TLR4: PMID 20945369, 34017408
- IL8 (CXCL8): PMID 20945369, 16385346, 32102389
- IL6: PMID 20945369, 32102389
- CCL2: PMID 20945369
- MYD88: PMID 20945369
- hsa-miR-181b: PMID 25837671
- ACHA7 (CHRNA7): PMID 27648692
- ACES (ACHE): PMID 27648692
- hsa-miR-29a (MIR29A): PMID 28771809, 26794609
- GAS5 RNA: PMID 28771809
- HCP5 RNA: PMID 28771809
- MIAT RNA: PMID 28771809
- LINC00338 (SNHG20) RNA: PMID 28771809
- LN28A (LIN28A): PMID 28771809
- hsa-miR-29b-3p: PMID 31540582
- XIST RNA: PMID 31540582, 28771809
- hsa-miR-126 (MIR126): PMID 31974341
- SCEL: PMID 31974341
- VEGFA: PMID 31974341, 18597619, 26794609
- COL1A2: PMID 31974341, 26794609
- MMP9: PMID 31974341, 16984440
- HOTAIR RNA: PMID 31974341
- TGFB2: PMID 16217483
- CNN2 RNA: PMID 16217483
- TGFB3: PMID 16217483
- FST: PMID 17576240
- COL1A1: PMID 17576240, 31540582, 28771809, 15086769, 27477081
- INHBA: PMID 17576240
- AKT1 {P}: PMID 17576240
- CXCR4: PMID 22092795, 16385346
- CXCL12: PMID 22092795, 16385346
- SMAD3 {P}: PMID 28182006
- BRD4: PMID 28182006
- FN1 RNA: PMID 28182006, 32102389
- Col1A1 RNA: PMID 28182006
- NOX4: PMID 28182006
- TAGLN RNA: PMID 28182006
- IFNA2: PMID 11685189, 18597619, 22092795
- KLF4: PMID 25876136
- MIR145: PMID 25876136
- BCL2: PMID 23226515, 34149889
- SFRP2: PMID 23226515
- SNAI2: PMID 23226515
- IFNB1: PMID 18597619
- KDR RNA: PMID 18597619
- PECAM1: PMID 27477081
- ACTA1: PMID 27477081, 11685189, 28182006, 25876136, 17576240, 31540582, 28771809, 10550323, 25998853, 22848228
- SERPINH1: PMID 27477081
- NFKB1: PMID 27477081
- TGFB1: PMID 27477081, 11685189, 25876136, 16217483, 17576240, 28182006, 25837671, 11573241, 32102389
- IL1B: PMID 27477081, 32102389
- MIR29B1: PMID 27477081
- TNF: PMID 27477081
- COL1A1: PMID 27477081
- MMP13 RNA: PMID 15086769
- FBN1: PMID 10550323
- TNC: PMID 10550323
- ELN: PMID 10550323
- ICAM1: PMID 7999272
- CXCR2: PMID 7485389
- TAGL (TAGLN): PMID 32102389
- IL1A RNA: PMID 32102389
- TNFAIP3 RNA: PMID 32102389
- NFKBIZ RNA: PMID 32102389
- NFKBIA RNA: PMID 32102389
- ADAM12 RNA: PMID 32102389
- FOXE1: PMID 32102389
- CD248 RNA: PMID 32102389
- FILA (FLG): PMID 9588880
- K2C6A (KRT6A): PMID 9588880
- MMP28: PMID 15953044
- MMP1 RNA: PMID 16984440
- MMP3 RNA: PMID 16984440
- TIMP1 RNA: PMID 16984440
- TIMP2 RNA: PMID 16984440
- MMP2: PMID 16984440
- TLR1 RNA: PMID 20945369
- TLR2 RNA: PMID 20945369
- TLR3 RNA: PMID 20945369
- TLR5 RNA: PMID 20945369
- TLR6 RNA: PMID 20945369
- TLR7 RNA: PMID 20945369
- TLR8 RNA: PMID 20945369
- TLR9 RNA: PMID 20945369
- NOD1 RNA: PMID 20945369
- NOD2 RNA: PMID 20945369
- LY96 RNA: PMID 20945369
- S10A6 (S100A6): PMID 27256813
- S10A9 (S100A9): PMID 27256813
- S10AB (S100A11): PMID 27256813
- SLUR1 (SLURP1): PMID 27648692
- ACh: PMID 27648692
- HMGB1: PMID 27648692
- CASP3: PMID 27648692
- PECAM1: PMID 18597619
- bsmA: PMID 25998853
- F13A1: PMID 25998853
- FGFR1: PMID 12373339
- FGFR2: PMID 12373339
- FGFR3: PMID 12373339
- FGFR4: PMID 12373339
- CD3E: PMID 10469310
- IL15: PMID 10469310
- Col1a1b RNA: PMID 15086769
- HGF: PMID 16621453
- CXCR4: PMID 16385346
- Cspg4: PMID 22848228
- PDGFRb: PMID 22848228
- Krt222: PMID 22848228
- TP53: PMID 15296246
- Activin: PMID 17644256
- Sulfate: PMID 2656805
- HEXD: PMID 2656805
- AMBP: PMID 2656805
- NOTCH2: PMID 26794609
- MMP7: PMID 26794609
- JAG2: PMID 26794609
- LGLAS1 (LGALS1): PMID 33073427
- HULC (LOC100506207) RNA: PMID 34017408
- MIR663B: PMID 34017408
- MMP1: PMID 34017408
- TIMP1: PMID 34017408
- TPT1: PMID 34149889
- BAX: PMID 34149889
- CASP3: PMID 34149889
- CDK16: PMID 34149889
- hsa-miR-324-5p: PMID 34017408
References:
- Avniel S et al. (2006) Involvement of the CXCL12/CXCR4 pathway in the recovery of skin following burns. J Invest Dermatol. PMID 16385346
- . PMID 22092795
- . PMID 2656805
- Wang J et al. (2008) Improved scar in postburn patients following interferon-alpha2b treatment is associated with decreased angiogenesis mediated by vascular endothelial cell growth factor. J Interferon Cytokine Res. PMID 18597619
- Wu J et al. (2004) Gene expression of early hypertrophic scar tissue screened by means of cDNA microarrays. J Trauma. PMID 15625461
- . PMID 12373339
- Costa AM et al. (1999) Mechanical forces induce scar remodeling. Study in non-pressure-treated versus pressure-treated hypertrophic scars. Am J Pathol. PMID 10550323
- Kwan P et al. (2015) MicroRNA 181b regulates decorin production by dermal fibroblasts and may be a potential therapy for hypertrophic scar. PLoS One. PMID 25837671
- Guo L et al. (2018) Role of XIST/miR-29a/LIN28A pathway in denatured dermis and human skin fibroblasts (HSFs) after thermal injury. J Cell Biochem. PMID 28771809
- . PMID 15296246
- Nedelec B et al. (2001) Myofibroblasts and apoptosis in human hypertrophic scars: the effect of interferon-alpha2b. Surgery. PMID 11685189
- . PMID 31843468
- . PMID 33073427
- Chan RK et al. (2012) Development of a vascularized skin construct using adipose-derived stem cells from debrided burned skin. Stem Cells Int. PMID 22848228
- . PMID 17644256
- . PMID 25876136
- Rong HT et al. (2020) Identification of differentially expressed miRNAs associated with thermal injury in epidermal stem cells based on RNA-sequencing. Exp Ther Med. PMID 32104287
- Ali-Bahar M et al. (2004) Dermal fibroblasts from different layers of human skin are heterogeneous in expression of collagenase and types I and III procollagen mRNA. Wound Repair Regen. PMID 15086769
- . PMID 27256813
- Hermanns-Lê T et al. (2015) Protomyofibroblast Pathway in Early Thermal Burn Healing. Skin Pharmacol Physiol. PMID 25998853
- . PMID 34017408
- Zhou J et al. (2016) Protective role of microRNA-29a in denatured dermis and skin fibroblast cells after thermal injury. Biol Open. PMID 26794609
- . PMID 16217483
- . PMID 10469310
- Colwell AS et al. (2005) Hypertrophic scar fibroblasts have increased connective tissue growth factor expression after transforming growth factor-beta stimulation. Plast Reconstr Surg. PMID 16217483
- Ghahary A et al. (2001) Keratinocyte differentiation inversely regulates the expression of involucrin and transforming growth factor beta1. J Cell Biochem. PMID 11573241
- . PMID 15953044
- . PMID 16621453
- Jiang B et al. (2020) Down-regulation of long non-coding RNA HOTAIR promotes angiogenesis via regulating miR-126/SCEL pathways in burn wound healing. Cell Death Dis. PMID 31974341
- Zhu Y et al. (2016) Overexpression of miR-29b reduces collagen biosynthesisby inhibiting heat shock protein 47 during skin wound healing. Transl Res. PMID 27477081
- Ding J et al. (2011) Stromal cell-derived factor 1 (SDF-1) and its receptor CXCR4 in the formation of postburn hypertrophic scar (HTS). Wound Repair Regen. PMID 22092795
- . PMID 32850791
- Neely AN et al. (1997) Proteolytic activity in human burn wounds. Wound Repair Regen. PMID 16984440
- . PMID 23226515
- Cao W et al. (2019) LncRNA XIST promotes extracellular matrix synthesis, proliferation and migration by targeting miR-29b-3p/COL1A1 in human skin fibroblasts after thermal injury. Biol Res. PMID 31540582
- . PMID 9588880
- Wang J et al. (2011) Toll-like receptors expressed by dermal fibroblasts contribute to hypertrophic scarring. J Cell Physiol. PMID 20945369
- Chen L et al. (2012) SFRP2 and slug contribute to cellular resistance to apoptosis in hypertrophic scars. PLoS One. PMID 23226515
- Gras C et al. (2015) miR-145 Contributes to Hypertrophic Scarring of the Skin by Inducing Myofibroblast Activity. Mol Med. PMID 25876136
- Ijaz T et al. (2017) Coordinate activities of BRD4 and CDK9 in the transcriptional elongation complex are required for TGFβ-induced Nox4 expression and myofibroblast transdifferentiation. Cell Death Dis. PMID 28182006
- Evdokiou A et al. (2020) Characterization of Burn Eschar Pericytes. J Clin Med. PMID 32102389
- . PMID 34149889
- Nanney LB et al. (1995) Distributions of melanoma growth stimulatory activity of growth-regulated gene and the interleukin-8 receptor B in human wound repair. Am J Pathol. PMID 7485389
- Holmes CJ et al. (2017) Burn Injury Alters Epidermal Cholinergic Mediators and Increases HMGB1 and Caspase 3 in Autologous Donor Skin and Burn Margin. Shock. PMID 27648692
- Castagnoli C et al. (1994) Similar ectopic expression of ICAM-1 and HLA class II molecules in hypertrophic scars following thermal injury. Burns. PMID 7999272
- Fumagalli M et al. (2007) Imbalance between activin A and follistatin drives postburn hypertrophic scar formation in human skin. Exp Dermatol. PMID 17576240